# Magnesium protoporphyrin monomethyl ester
KEGG compound C04536
Also called: Magnesium-protoporphyrin IX 13-monomethyl ester; Mg-protoporphyrin IX 13-monomethyl ester; Magnesium protoporphyrin IX 13-methyl ester

Properties
  Formula: C35H34MgN4O4
  Exact mass: 598.2430
  Mol weight: 598.97

Reactions
  S-Adenosyl-L-methionine + Magnesium protoporphyrin <=> S-Adenosyl-L-homocysteine + Magnesium protoporphyrin monomethyl ester (R04237, EC 2.1.1.11)
  Magnesium protoporphyrin monomethyl ester + NADPH + H+ + Oxygen <=> 13(1)-Hydroxy-magnesium-protoporphyrin IX 13-monomethyl ester + NADP+ + H2O (R06265, EC 1.14.13.81)
  Magnesium protoporphyrin monomethyl ester + S-Adenosyl-L-methionine + H2O <=> 13(1)-Hydroxy-magnesium-protoporphyrin IX 13-monomethyl ester + 5'-Deoxyadenosine + L-Methionine (R06268, EC 1.21.98.3)
  Magnesium protoporphyrin monomethyl ester + 3 NADPH + 3 H+ + 3 Oxygen <=> Divinylprotochlorophyllide + 3 NADP+ + 5 H2O (R10068, EC 1.14.13.81)
  Magnesium protoporphyrin monomethyl ester + 3 S-Adenosyl-L-methionine + H2O <=> Divinylprotochlorophyllide + 3 5'-Deoxyadenosine + 3 H2O (R11494, EC 1.21.98.3)

Pathways
  Porphyrin metabolism (map00860)
  Metabolic pathways (map01100)
  Biosynthesis of secondary metabolites (map01110)

Cross-references
  PubChem: 7143
  ChEBI: 15432
  KNApSAcK: C00007372
